Hopanoid biosynthesis in Zymomonas mobilis subsp. mobilis (strain ATCC 31821 / ZM4 / CP4)

Class: Secondary metabolite biosynthesis

Member: Hydroxysqualene synthase, gene hpnC (ZMO0869), UniProt Q5NP67, EC 4.2.3.156
  presqualene diphosphate + H2O = hydroxysqualene + diphosphate [RHEA:47984] PMID:26258173
  Evidence for the pathway: experimental (PMID:26258173, PMID:9714766)
Member: Presqualene diphosphate synthase, gene hpnD (ZMO0870), UniProt H2VFR7, EC 2.5.1.103
  2 (2E,6E)-farnesyl diphosphate = presqualene diphosphate + diphosphate [RHEA:22672] PMID:26258173
  Evidence for the pathway: experimental (PMID:26258173, PMID:9714766)
Member: Hydroxysqualene dehydroxylase, gene hpnE (ZMO0871), UniProt Q5NP65, EC 1.17.8.1
  squalene + FAD + H2O + H(+) = hydroxysqualene + FADH2 [RHEA:49088] PMID:26258173
  Function: Involved in the biosynthesis of the hopanoid precursor squalene (SQ) from farnesyl diphosphate (FPP). Catalyzes the third (last) step, the reduction of hydroxysqualene (HSQ) to SQ.
  Evidence for the pathway: experimental (PMID:26258173, PMID:9714766)
Member: Squalene--hopene cyclase, gene shc (ZMO0872), UniProt P33990, EC 4.2.1.129, 5.4.99.17
  squalene = hop-22(29)-ene [RHEA:17637]
  squalene + H2O = hopan-22-ol [RHEA:16561]
  Location: Cell membrane; Peripheral membrane protein
  Function: Catalyzes the cyclization of squalene into hopene.
